3-O-[beta-D-Xyl-(1->4)-Rib-ol-P-Rib-ol-P-3-beta-D-GalNAc-(1->3)-beta-D-GlcNAc-(1->4)-(O-6-P-alpha-D-Man)]-Thr-[protein] (cpd42819) in ModelSEED biochemistry

Formed in:
- UDP-xylose + 3-O-[Rib-ol-P-Rib-ol-P-3-beta-D-GalNAc-(1->3)-beta-D-GlcNAc-(1->4)-(O-6-P-alpha-D-Man)]-Thr-[protein] <=> UDP + H+ + 3-O-[beta-D-Xyl-(1->4)-Rib-ol-P-Rib-ol-P-3-beta-D-GalNAc-(1->3)-beta-D-GlcNAc-(1->4)-(O-6-P-alpha-D-Man)]-Thr-[protein] (rxn54365)
Consumed in:
- UDPglucuronate + 3-O-[beta-D-Xyl-(1->4)-Rib-ol-P-Rib-ol-P-3-beta-D-GalNAc-(1->3)-beta-D-GlcNAc-(1->4)-(O-6-P-alpha-D-Man)]-Thr-[protein] <=> UDP + H+ + 3-O-[beta-D-GlcA-(1->3)-beta-D-Xyl-(1->4)-Rib-ol-P-Rib-ol-P-3-beta-D-GalNAc-(1->3)-beta-D-GlcNAc-(1->4)-(O-6-P-alpha-D-Man)]-Thr-[protein] (rxn52359)